Tsix (MGI:MGI:1336196)
Organism: Mus musculus
Type: Gene Ontology causal activity model

Annotated activities:
- Tsix acts causally upstream of or within negative regulation of transcription by RNA polymerase II (input Xist) [genetic interaction: PMID 21029862]
- Tsix acts causally upstream of or within inactivation of paternal X chromosome by genomic imprinting [genetic interaction, mutant phenotype: PMID 15992549, PMID 24268575]
- Tsix acts causally upstream of or within transcription initiation-coupled chromatin remodeling (input Xist) [mutant phenotype: PMID 15992549]
- Tsix has protein binding; input Prdm14 [physical interaction: PMID 24268575]
- Tsix has protein-containing complex binding [direct assay: PMID 21172659]